Type: synthetic organic

Targets:
1. epidermal growth factor receptor [EGFR] (inhibitor, inhibition; pIC50 8.6; human; PMID 35286086)
2. Estrogen receptor-α [ESR1] (antagonist; pIC50 8.3; human; PMID 35286086)

Ligand: compound 17b [PMID: 35286086]